RU24782
Mus musculus, Comparative Toxicogenomics Database, MeSH C000589030

Interactions in context:
- RU24782 inhibits the reaction [TNF protein results in increased secretion of IL6 protein] (PMID 10496964)
- RU24782 inhibits the reaction [TNF protein results in increased expression of NFKBIA mRNA] (PMID 10496964)
